A logical model

Compartments: extracellular; cytosol

Species
- pertuzumab: symbol S_4; in extracellular; fixed. Drug pertuzumab
- HRG: symbol S_5; in extracellular; fixed
- erlotinib: symbol S_7; in extracellular; fixed. Drug erlotinib
- EGF: symbol S_11; in extracellular; fixed. Epidermal growth factor UniProt ID: P01133 Gene Name: EGF Gene ID: 1950
- trastuzumab: symbol S_14; in extracellular; fixed. Drug trastuzumab
- p70S6K: symbol S_1; in cytosol; initial 0; levels 0-1. Ribosomal protein S6 kinase, 70kDa, polypeptide 1 UniProt ID: P23443
- ERBB2: symbol S_2; in cytosol; initial 0; levels 0-1. v-erb-b2 erythroblastic leukemia viral oncogene homolog 2, neuro/glioblastoma derived oncogene homolog (avian)
- PDK1: symbol S_3; in cytosol; initial 0; levels 0-1. PDK1 = pyruvate dehydrogenase kinase, isozyme 1 UniProt ID: O15530 Gene Name: PDK1
- PKCa: symbol S_6; in cytosol; initial 0; levels 0-1. Protein Kinase C, alpha UniProt ID: P17252
- MEK1_2: symbol S_8; in cytosol; initial 0; levels 0-1. MAP2K1 = mitogen-activated protein kinase kinase 1 UniProt ID: Q02750 Gene Name: MAP2K1 Gene ID: 5604 MAP2K2 = mitogen-activated protein kinase kinase 2
- ERBB1: symbol S_9; in cytosol; initial 0; levels 0-1. Epidermal growth factor receptor
- ERBB3: symbol S_10; in cytosol; initial 0; levels 0-1. v-erb-b2 erythroblastic leukemia viral oncogene homolog 3 (avian) Receptor tyrosine-protein kinase erbB-3
- AKT: symbol S_12; in cytosol; initial 0; levels 0-1. v-akt murine thymoma viral oncogene homolog 1 [Homo sap
- PLCg: symbol S_13; in cytosol; initial 0; levels 0-1. PLCG1 = phospholipase C, gamma 1 UniProt ID: P19174
- ERK1_2: symbol S_15; in cytosol; initial 0; levels 0-1. Mitogen-activated protein kinase 3 (ERK1) UniProt ID: P27361 Gene Name: MAPK1 Gene ID: 55
- mTOR: symbol S_16; in cytosol; initial 0; levels 0-1. Mammalian target of rapamycin UniProt ID: P42345 Gene Name: MTOR Gene ID: 2475

Logical rules
- p70S6K: level 1 if S_12 = 1 or S_1 = 1 or S_16 = 1 or S_15 = 1; otherwise 0
   inputs: AKT (activates), mTOR (activates), ERK1_2 (activates), p70S6K (activates)
   p70S6K activates itself [1]. AKT activates p70S6K [1, 2]. ERK1_2 activates p70S6K [1, 3]. mTOR activates p70S6K [1, 4].
- ERBB2: level 1 if S_2 = 1 and not (S_4 = 1 or S_14 = 1 or S_7 = 1) or S_10 = 1 and not (S_4 = 1 or S_14 = 1 or S_7 = 1) or S_11 = 1 and not (S_4 = 1 or S_14 = 1 or S_7 = 1); otherwise 0
   inputs: erlotinib (inhibits), EGF (activates), pertuzumab (inhibits), ERBB2 (activates), trastuzumab (inhibits), ERBB3 (activates)
   ERBB2 positively self-regulates [1]. EGF activates ERBB2 [1]. ERBB3 activates ERBB2 [1]. The drug erlotinib inhibits ErbB2 [1, 2, 3]. The drug pertuzumab inhibits ErbB2 [1, 4]. The drug trastuzumab inhibits ErbB2 [1, 4].
- PDK1: level 1 if S_10 = 1 or S_3 = 1 or S_2 = 1 or S_8 = 1 or S_9 = 1; otherwise 0
   inputs: ERBB1 (activates), PDK1 (activates), MEK1_2 (activates), ERBB2 (activates), ERBB3 (activates)
   MEK1_2 activates PDK1 [1]. PDK1 activates PDK1 [1]. ERBB1 activates PDK1 [1, 2, 3, 4, 5]. ERBB2 activates PDK1 [1, 2, 3, 6]. ERBB3 activates PDK1 [1, 3, 5, 7].
- PKCa: level 1 if S_6 = 1 or S_13 = 1; otherwise 0
   inputs: PLCg (activates), PKCa (activates)
   PKCa activates itself [1]. PLCg activates PKCa [1, 2].
- MEK1_2: level 1 if S_8 = 1 or S_10 = 1 or S_9 = 1 or S_2 = 1; otherwise 0
   inputs: ERBB1 (activates), MEK1_2 (activates), ERBB2 (activates), ERBB3 (activates)
   MEK1_2 positively regulates itself [1]. ERBB1 activates MEK1_2 [1, 2, 3, 4]. ERBB2 activates MEK1_2 [1, 3, 4]. ERBB3activates MEK1_2 [1, 3, 5].
- ERBB1: level 1 if S_9 = 1 and not (S_4 = 1 or S_7 = 1) or S_11 = 1 and not (S_4 = 1 or S_7 = 1) or S_13 = 1 and not (S_4 = 1 or S_7 = 1); otherwise 0
   inputs: erlotinib (inhibits), ERBB1 (activates), EGF (activates), PLCg (activates), pertuzumab (inhibits)
   ERBB1 positively regulates itself [1]. EGF positively regulates ERBB1 [1, 2, 3, 4]. PLCg activates ERBB1 [1, 7]. Erlotinib inhibits ERBB1 [1, 5]. Pertuzumab inhibits ERBB1 [1, 3, 6]
- ERBB3: level 1 if S_10 = 1 and not (S_7 = 1 or S_4 = 1 or S_4 = 1) or S_5 = 1 and not (S_7 = 1 or S_4 = 1 or S_4 = 1); otherwise 0
   inputs: erlotinib (inhibits), HRG (activates), pertuzumab (inhibits), ERBB3 (activates)
   ERBB3 positvely self-regulates [1]. HRG activates ERBB3 [1, 4]. The drug erlotinib inhibits ERBB3 [1, 2, 3]. The drug pertuzumab inhibits ERBB3 [1, 2, 5].
- AKT: level 1 if S_12 = 1 or S_10 = 1 or S_16 = 1 or S_3 = 1; otherwise 0
   inputs: AKT (activates), mTOR (activates), PDK1 (activates), ERBB3 (activates)
   AKT activates itself [1].  mTOR activates AKT [1, 6]. PDK1 activates AKT [1
- PLCg: level 1 if S_9 = 1 or S_13 = 1 or S_2 = 1 or S_10 = 1 or S_11 = 1; otherwise 0
   inputs: ERBB1 (activates), EGF (activates), PLCg (activates), ERBB2 (activates), ERBB3 (activates)
   PLCgamma activates itself [1]. EGF activates PLCgamma [1]. ERBB1 activates PLCg [1, 2, 3]. ERBB2 activates PLCg [1, 4]. ERBB3 activates PLCg [1, 2, 5, 6, 7, 8].
- ERK1_2: level 1 if S_8 = 1 or S_4 = 1 or S_11 = 1 or S_15 = 1; otherwise 0
   inputs: EGF (activates), ERK1_2 (activates), MEK1_2 (activates), pertuzumab (activates)
   ERK1_2 activates itself [1]. EGF activates ERK1_2 [1]. MEK1_2 activates ERK1_2 [1, 2]. Pertuzumab activates ERK1_2 [1].
- mTOR: level 1 if S_4 = 1 or S_16 = 1 or S_12 = 1; otherwise 0
   inputs: AKT (activates), mTOR (activates), pertuzumab (activates)
   mtor positively regulates itself [1]. AKT positively regulates mtor [1, 2]. pertuzumab positively regulates mtor [1].

This is BT474 Breast Cell Line Short-term ErbB Network (SBML model, repository KevinJChen/cellcollective).

Publication: PMID 24970389

Background Despite promising progress in targeted breast cancer therapy, drug resistance remains challenging. The monoclonal antibody drugs trastuzumab and pertuzumab as well as the small molecule inhibitor erlotinib were designed to prevent ErbB-2 and ErbB-1 receptor induced deregulated protein signalling, contributing to tumour progression. The oncogenic potential of ErbB receptors unfolds in case of overexpression or mutations. Dimerisation with other receptors allows to bypass pathway blockades. Our intention is to reconstruct the ErbB network to reveal resistance mechanisms. We used longitudinal proteomic data of ErbB receptors and downstream targets in the ErbB-2 amplified breast cancer cell lines BT474, SKBR3 and HCC1954 treated with erlotinib, trastuzumab or pertuzumab, alone or combined, up to 60 minutes and 30 hours, respectively. In a Boolean modelling approach, signalling networks were reconstructed based on these data in a cell line and time course specific manner, including prior literature knowledge. Finally, we simulated network response to inhibitor combinations to detect signalling nodes reflecting growth inhibition. Results The networks pointed to cell line specific activation patterns of the MAPK and PI3K pathway. In BT474, the PI3K signal route was favoured, while in SKBR3, novel edges highlighted MAPK signalling. In HCC1954, the inferred edges stimulated both pathways. For example, we uncovered feedback loops amplifying PI3K signalling, in line with the known trastuzumab resistance of this cell line. In the perturbation simulations on the short-term networks, we analysed ERK1/2, AKT and p70S6K. The results indicated a pathway specific drug response, driven by the type of growth factor stimulus. HCC1954 revealed an edgetic type of PIK3CA-mutation, contributing to trastuzumab inefficacy. Drug impact on the AKT and ERK1/2 signalling axes is mirrored by effects on RB and RPS6, relating to phenotypic events like cell growth or proliferation. Therefore, we additionally analysed RB and RPS6 in the long-term networks. Conclusions We derived protein interaction models for three breast cancer cell lines. Changes compared to the common reference network hint towards individual characteristics and potential drug resistance mechanisms. Simulation of perturbations were consistent with the experimental data, confirming our combined reverse and forward engineering approach as valuable for drug discovery and personalised medicine.